ATP synthase subunit a (UniProt Q85E91, BMDBP00733)

Organism: Bos taurus
Type: enzyme
General function: Energy production and conversion

Associated metabolites
Hydrogen